A biochemical reaction

Equation:
UDP-N-acetyl-D-galactosamine + N,N'-Diacetyl-alpha-D-bacillosaminyldiphospho-tritrans,heptacis-undecaprenol <=> UDP + N-Acetyl-D-galactosaminyl-alpha-(1->3)-N,N'-diacetyl-alpha-D-bacillosaminyldiphospho-tritrans,heptacis-undecaprenol

Compounds:
- UDP (C00015, C9H14N2O12P2)
- UDP-N-acetyl-D-galactosamine (C00203, C17H27N3O17P2)
- N,N'-Diacetyl-alpha-D-bacillosaminyldiphospho-tritrans,heptacis-undecaprenol (C20421, C65H108N2O11P2)
- N-Acetyl-D-galactosaminyl-alpha-(1->3)-N,N'-diacetyl-alpha-D-bacillosaminyldiphospho-tritrans,heptacis-undecaprenol (C20427, C73H121N3O16P2)

Substrate-product pairs:
- UDP / UDP-N-acetyl-D-galactosamine (RC00005)
- N,N'-Diacetyl-alpha-D-bacillosaminyldiphospho-tritrans,heptacis-undecaprenol / N-Acetyl-D-galactosaminyl-alpha-(1->3)-N,N'-diacetyl-alpha-D-bacillosaminyldiphospho-tritrans,heptacis-undecaprenol (RC00049)

Name of this reaction: UDP-N-acetyl-alpha-D-galactosamine:N,N'-diacetyl-alpha-D-bacillosaminyl-diphospho-tritrans,heptacis-undecaprenol 3-alpha-N-acetyl-D-galactosaminyltransferase
KEGG reaction R10188

Enzymes:
- N,N'-diacetylbacillosaminyl-diphospho-undecaprenol alpha-1,3-N-acetylgalactosaminyltransferase (EC 2.4.1.290)

Orthologs:
- N,N'-diacetylbacillosaminyl-diphospho-undecaprenol alpha-1,3-N-acetylgalactosaminyltransferase (pglA, K15914)

Cross-references:
- RHEA: 34514
